Cephalexin
KEGG compound C06895
Also called: Cefalexin

[Properties]
* Formula: C16H17N3O4S
* Exact mass: 347.0940
* Mol weight: 347.39

[Comment]
* Same as: D00263

[Cross-references]
* CAS: 15686-71-2
* PubChem: 9112
* NIKKAJI: J3.133J
